Category: Myocardial Diseases, Secondary
Organism: Homo sapiens
Source: DisGeNet, disease

Members (67):
- ADCY5, ADCYAP1, ADORA2A, ADRB2, AGT, AKT1, AQP2, ATF3, AVP, AVPR2, BDKRB2, CAT, CBR1, CS, CYP2C9, DMD, EDN1, EPG5, EPO, FAS, FASLG, GRK2, HGF, HSPD1, HSPE1, IL1A, IL1B, IL4, IL6, ITGB1, LDHA, LPL, MAP3K5, MAPK1, MAPK11, MAPK14, MAPK3, MYBPC3, MYOT, NDUFS2, NDUFV2, NPPB, OLR1, PARP1, PDK2, PLN, POMC, PPARD, PPP1R1A, PRKAA2
- PRKCE, PTGS1, PTGS2, RHOJ, SCO2, SGCB, SGCD, SOD2, STAT3, THPO, TLR2, TMEM70, TNF, TNNI3, TNNT2, TRIM63, YWHAH